RHEA:69320: glucoerucin + H2O = (Z)-4-methylsulfanylbutyl-N-(sulfonatooxy)methanimidothioate + D-glucose

Participants:
- glucoerucin [glucoerucin(1−)]: CHEBI:5404; formula C12H22NO9S3, charge -1; SMILES CSCCCC/C(=N/OS(=O)(=O)[O-])S[C@@H]1O[C@H](CO)[C@@H](O)[C@H](O)[C@H]1O
- H2O [water]: CHEBI:15377; formula H2O, charge 0; SMILES O
- (Z)-4-methylsulfanylbutyl-N-(sulfonatooxy)methanimidothioate: CHEBI:183222; formula C6H12NO4S3, charge -1; SMILES CSCCCC/C([S-])=[NH+]/OS(=O)(=O)[O-]
- D-glucose [D-glucopyranose]: CHEBI:4167; formula C6H12O6, charge 0; SMILES OC[C@H]1OC(O)[C@H](O)[C@@H](O)[C@@H]1O
Reaction SMILES (left to right): CSCCCC/C(=N/OS(=O)(=O)[O-])S[C@@H]1O[C@H](CO)[C@@H](O)[C@H](O)[C@H]1O.[H]O[H]>>CSCCCC/C([S-])=[NH+]/OS(=O)(=O)[O-].OC[C@H]1OC(O)[C@H](O)[C@@H](O)[C@@H]1O
Status: approved, chemically balanced.
Cross-references: MetaCyc RXN-18222
Specific form of: a (Z)-glucosinolate + H2O = a (Z)-N-(sulfonatooxy)alkanimidothioate + D-glucose + H(+) (RHEA:69220)

Enzymes curated in Swiss-Prot (1 proteins, 1 organisms):
- Thlaspi arvense (Field penny-cress): TFP, N-(sulfonatooxy)prop-2-enimidothioate sulfolyase (G1FNI6; experimental; PMID:21783213)

Literature: PMID:21783213, PMID:17139450
